Reaction: NADH + diphosphate = H(+) + ATP + reduced beta-nicotinamide D-ribonucleotide
Mass and charge balanced.
Compounds:
- NADH (MNXM10; chebi:57945), C21H27N7O14P2, charge -2, SMILES NC(=O)C1=CN([C@@H]2O[C@H](COP(=O)([O-])OP(=O)([O-])OC[C@H]3O[C@@H](N4C=NC5=C4N=CN=C5N)[C@H](O)[C@@H]3O)[C@@H](O)[C@H]2O)C=CC1
- diphosphate (MNXM11; chebi:33019), HO7P2, charge -3, SMILES [H]OP(=O)([O-])OP(=O)([O-])[O-]
- H(+) (MNXM1; mnx:PROTON), H, charge 1, SMILES [H+]
- ATP (MNXM3; chebi:30616), C10H12N5O13P3, charge -4, SMILES NC1=NC=NC2=C1N=CN2[C@@H]1O[C@H](COP(=O)([O-])OP(=O)([O-])OP(=O)([O-])[O-])[C@@H](O)[C@H]1O
- reduced beta-nicotinamide D-ribonucleotide (MNXM7593; chebi:90832), C11H15N2O8P, charge -2, SMILES NC(=O)C1=CN([C@@H]2O[C@H](COP(=O)([O-])[O-])[C@@H](O)[C@H]2O)C=CC1

The same reaction in each source database:
- SABIO-RK: ATP + Reduced nicotinamide nucleotide = NADH + Diphosphate
- SABIO-RK: NADH + H+ + Diphosphate = ATP + Reduced nicotinamide nucleotide

Names: nicotinamide-nucleotide adenylyltransferase; nicotinate-nucleotide adenylyltransferase
EC numbers: 2.7.7.1 (nicotinamide-nucleotide adenylyltransferase); 2.7.7.18 (nicotinate-nucleotide adenylyltransferase)
Source identifiers: SABIO-RK 11647, SABIO-RK 7646
MetaNetX MNXR130677
